12-phosphooxy-(9E)-octadecenoate + H2O = 12-hydroxy-(9E)-octadecenoate + phosphate
Rhea reaction RHEA:45276

Left side:
- 12-phosphooxy-(9E)-octadecenoate [(9E)-12-(phosphonooxy)octadecenoate(3−)]: CHEBI:85137; formula C18H32O6P, charge -3; SMILES CCCCCCC(C/C=C/CCCCCCCC(=O)[O-])OP(=O)([O-])[O-]
- H2O [water]: CHEBI:15377; formula H2O, charge 0; SMILES O
Right side:
- 12-hydroxy-(9E)-octadecenoate [(9E)-12-hydroxyoctadec-9-enoate]: CHEBI:85152; formula C18H33O3, charge -1; SMILES CCCCCCC(O)C/C=C/CCCCCCCC(=O)[O-]
- phosphate [hydrogenphosphate]: CHEBI:43474; formula HO4P, charge -2; SMILES O=P([O-])([O-])O
Reaction SMILES (left to right): CCCCCCC(C/C=C/CCCCCCCC(=O)[O-])OP(=O)([O-])[O-].[H]O[H]>>CCCCCCC(O)C/C=C/CCCCCCCC(=O)[O-].O=P([O-])([O-])O
Status: approved, chemically balanced.

Enzymes curated in Swiss-Prot (3 proteins, 3 organisms):
- Homo sapiens (Human): EPHX2, Bifunctional epoxide hydrolase 2 (P34913; physiological direction left-to-right; experimental; PMID:12574510)
- Mus musculus (Mouse): Ephx2, Bifunctional epoxide hydrolase 2 (P34914; physiological direction left-to-right; by similarity)
- Rattus norvegicus (Rat): Ephx2, Bifunctional epoxide hydrolase 2 (P80299; physiological direction left-to-right; by similarity)

Literature: PMID:12574510
